EMSY (Homo sapiens): relations recorded in PhosphoSitePlus

EMSY has its phosphorylation controlled by AKT1 [PMID 15302935, 18669648, 19413330, 19664995, 19690332, 19691289 and 27 more]; AKT3 [PMID 15302935, 18669648, 19413330, 19664995, 19690332, 19691289 and 27 more]; PRKACA [PMID 19690332, 20363803, 20736484, 22424773, 22496350, 22617229 and 9 more].